Relations of Homo sapiens CERK in Comparative Toxicogenomics Database, through Pathway Commons
This database curates links between chemicals and genes. Its gene-to-gene pairs are inferred by rule, often only because both genes are linked to the same chemical, so the cited papers may not show a direct effect.

CERK controls consumption of ceramide [PMID 16269826].
CERK controls production of ceramide 1-phosphate [PMID 15899891].
CERK has its expression controlled by NOG [PMID 27188386]; PPARA [PMID 19710929].
CERK has its state changed by AQP7 [PMID 11972053, 32406909]; AQP9 [PMID 11972053, 19341753, 32406909]; AS3MT [PMID 28537708, 32406909]; CTSL [PMID 23968587, 32406909]; GSTO1 [PMID 16930657, 32406909]; PNP [PMID 12928150, 19248796, 32406909]; SLCO1B1 [PMID 16479312, 32406909].
CERK is affected by 17beta-estradiol [PMID 20660070]; 2-methylcholine [PMID 21179406]; Arsenic [PMID 25304211]; Ca ++ [PMID 16269826]; Lactic Acid [PMID 30851411]; N(alpha)-methyl-L-tryptophan [PMID 31054353]; Resveratrol [PMID 23557933]; Vitamin E [PMID 19244175]; arsenite(3-) [PMID 32406909]; atrazine [PMID 22378314]; benzene [PMID 19162166]; benzo[a]pyrene [PMID 27901495, 30157460]; benzo[e]pyrene [PMID 30157460]; copper(II) sulfate [PMID 19549813]; cyclosporin A [PMID 20106945]; dorsomorphin [PMID 27188386]; magnesium atom [PMID 16269826]; methapyrilene [PMID 30157460]; methyl methanesulfonate [PMID 23649840]; paracetamol [PMID 21420995, 22230336, 33387578]; pirinixic acid [PMID 19710929]; progesterone [PMID 20660070]; rotenone [PMID 29955902, 32937126]; sodium dodecyl sulfate [PMID 31734321]; temozolomide [PMID 31758290].
CERK is affected by trichostatin A [PMID 24935251, 26272509, 27188386]; valproic acid [PMID 23179753, 24383497, 25979313, 26272509, 27188386, 28001369].
CERK is in a complex with G3BP1.